IL6R (interleukin 6 receptor)
Signalling relations curated in SPIKE. Organism: Homo sapiens.

Member of: Cytokine receptors (family); IL6-R (complex)
Upstream: MIR21 inhibits (-) IL6R. activity assay [Frankel 2008, PMID 17991735]
Upstream: SOCS3 inhibits (-) IL6R by physical interaction [Murray 2007, PMID 17312100]
Interacts with: IL6 (Y2H) [PMID 7893704, 17145710]; IL6R [PMID 8702737]; IL6R [PMID 8702737]; JAK1 [PMID 11557047]